DNAJC27-AS1 (Homo sapiens): relations recorded in Comparative Toxicogenomics Database

DNAJC27-AS1 is affected by N,N-diethyl-m-toluamide [PMID 28991164]; aflatoxin B1 [PMID 30157460]; benzo[a]pyrene [PMID 30157460]; bisphenol A [PMID 27685785, 31601247]; fipronil [PMID 28991164].